Reaction: Methyl stearate (MNXM106625) + CO2 (MNXM13) + 2 NADP(+) (MNXM5) + CoA (MNXM727276) + H2O (WATER) = hexadecanoate (MNXM108) + (S)-methylmalonyl-CoA (MNXM1107904) + 4 H(+) (MNXM1) + 2 NADPH (MNXM738702)
Mass and charge balanced.

The same reaction in each source database:
- BiGG: CO2 CO2 + Coenzyme A + H2O H2O + 2 Nicotinamide adenine dinucleotide phosphate + Methyl octadecanoate = 3 H+ + Hexadecanoate (n-C16:0) + (S)-Methylmalonyl-CoA + 2 Nicotinamide adenine dinucleotide phosphate - reduced
- ModelSEED: 2 NADPH + 3 H+ + Palmitate + D-methylmalonyl-CoA = H2O + 2 NADP + CoA + CO2 + methyl octadecanoate

Names: fatty acid synthase - methyl octadecanoic acid; FASm1601

Source identifiers: BiGG FASm1601, ModelSEED rxn10683
MetaNetX MNXR99429
